Fatty acid beta-oxidation in Pseudomonas putida (strain ATCC 47054 / DSM 6125 / CFBP 8728 / NCIMB 11950 / KT2440)

Class: Lipid metabolism

Member: 3-ketoacyl-CoA thiolase, gene fadA (PP_2137), UniProt Q88L01, EC 2.3.1.16
  an acyl-CoA + acetyl-CoA = a 3-oxoacyl-CoA + CoA [RHEA:21564]
  Location: Cytoplasm
  Function: Catalyzes the final step of fatty acid oxidation in which acetyl-CoA is released and the CoA ester of a fatty acid two carbons shorter is formed.
  Evidence for the pathway: by sequence model
Member: Fatty acid oxidation complex subunit alpha, gene fadB (PP_2136), UniProt Q88L02, EC 4.2.1.17, 5.1.2.3, 5.3.3.8, 1.1.1.35
  a (3S)-3-hydroxyacyl-CoA + NAD(+) = a 3-oxoacyl-CoA + NADH + H(+) [RHEA:22432]
  a (3S)-3-hydroxyacyl-CoA = a (2E)-enoyl-CoA + H2O [RHEA:16105]
  a 4-saturated-(3S)-3-hydroxyacyl-CoA = a (3E)-enoyl-CoA + H2O [RHEA:20724]
  (3S)-3-hydroxybutanoyl-CoA = (3R)-3-hydroxybutanoyl-CoA [RHEA:21760]
  a (3Z)-enoyl-CoA = a 4-saturated (2E)-enoyl-CoA [RHEA:45900]
  a (3E)-enoyl-CoA = a 4-saturated (2E)-enoyl-CoA [RHEA:45228]
  Function: Involved in the aerobic and anaerobic degradation of long-chain fatty acids via beta-oxidation cycle. Catalyzes the formation of 3-oxoacyl-CoA from enoyl-CoA via L-3-hydroxyacyl-CoA. It can also use D-3-hydroxyacyl-CoA and cis-3-enoyl-CoA as substrate.
  Evidence for the pathway: by sequence model
